Cilia-dependent Hedgehog signaling
Primary Cilium-Dependent Signaling Mechanisms. Rajasekharreddy Pala, et al. Int J Mol Sci. 2017 Nov;18(11):2272. PMC5713242, F3

Cilia-dependent Hedgehog signaling. (A) The Hedgehog (Hh) pathway in vertebrates utilizes cilium as a signal transduction compartment. In the absence of the Hh ligand, the PTCH1 receptor localizes to the cilium and is thought to block the entry of SMO into cilia. The kinesin Kif7 (the COS2 homologue) localizes to the base of the cilium, where it may form a complex with Gli transcription factors and other pathway components. Kif7 at the cilium base prevents Gli proteins’ enrichment within the cilium and promotes processing of GliRs. (B) Upon Hh binding, SMO moves to the ciliary membrane and Kif7 translocates into the primary cilium, thereby promoting Gli accumulation at the ciliary tip. Kif7 and SMP in the cilia may also block the function of SUFU. Activated Gli (GliA) is transported out of the cilium by the dynein motor and intraflagellar transport particles (IFT). X and T symbols denote inhibition of gene transcription and protein function, respectively.

Text mining of the figure suggests these Homo sapiens genes: SMO, SUFU, KIF7, PTCH1
Text mining of the figure suggests these Mus musculus genes: Smo, Sufu, Kif7, Ptch1
